Reaction: 1,2-Diacyl-sn-glycerol(14:0/18:2(9Z,12Z)) (MNXM1091504) + ATP (MNXM3) = 1-tetradecanoyl-2-9,12-octadecadienoyl-sn-glycerol-3-phosphate (MNXM1093518) + ADP (MNXM40333)
Not balanced or not checked.

The same reaction in each source database:
- BiGG: ADP C10H12N5O10P2 + H+ + 1-tetradecanoyl-2-9,12-octadecadienoyl-sn-glycerol-3-phosphate = ATP C10H12N5O13P3 + 1,2-Diacyl-sn-glycerol(14:0/18:2(9Z,12Z))

Names: Diacylglycerol kinase(14:0/18:2(9Z,12Z))

Source identifiers: BiGG DAGK_MYRS_LNA_c
MetaNetX MNXR155629
